dehydroglyasperin C
Mus musculus, Comparative Toxicogenomics Database, MeSH C548688

Dehydroglyasperin C results in increased expression of protein:
- Gsr, Hmox1 (PMID 20088509)

Dehydroglyasperin C affects the localization of protein:
- Nfe2l2 (PMID 20088509)

Dehydroglyasperin C results in increased activity of protein:
- Nqo1 (PMID 20088509)
